Regulon: ArgR regulon
Species: Clostridium botulinum A str. ATCC 3502
Database: RegPrecise 3
Biological process: Arginine biosynthesis
Effector: Arginine
Regulator family: ArgR
Regulator locus tag: CBO1878
Regulog: ArgR - Clostridia-1
Regulator type: Transcription factor
Regulation mode: repressor
Size: 7 genes in 3 operons
Method: comparative genomics reconstruction; positions are relative to the first gene's start codon

Regulated operons:
Operon argG-argH
  Sites: GTGCATAATTATAAAG at -256 (score 4.7); TTGCATATTTATTATT at -139 (score 4.6); ATGTATAATTATAAAA at -119 (score 5.6)
  argG (CBO2670): Argininosuccinate synthase (EC 6.3.4.5)
  argH (CBO2669): Argininosuccinate lyase (EC 4.3.2.1)
Operon argT
  Site: TTTTATATTTATACAT at -62 (score 5.4)
  argT (CBO1788): Predicted arginine uptake transporter
Operon artP-artQ-artM-CBO2015
  Site: ATGCATAATTATACAG at -43 (score 5.2)
  artP (CBO2018): Arginine ABC transporter, substrate-binding protein
  artQ (CBO2017): Arginine ABC transporter, permease protein
  artM (CBO2016): Arginine ABC transporter, ATP-binding protein
  CBO2015: Aspartate aminotransferase (EC 2.6.1.1)
